A KEGG ortholog group

## Reactions catalysed
* (Z)-Phenylacetaldehyde oxime <=> Phenylacetonitrile + H2O (R07638)

## Pathways
* Cyanoamino acid metabolism (map00460)
* Styrene degradation (map00643)
* Metabolic pathways (map01100)
* Biosynthesis of secondary metabolites (map01110)
* Microbial metabolism in diverse environments (map01120)

## Functional classification
* Enzymes > 4. Lyases > 4.8  Nitrogen-oxygen lyases > 4.8.1  Hydro-lyases > 4.8.1.4  this ortholog

The ortholog described above: phenylacetaldoxime dehydratase
KEGG ortholog K10566
Symbol: oxdB
EC: 4.8.1.4

## Cross-references
* GO: 0018814

## References
* Kato Y et al. Novel heme-containing lyase, phenylacetaldoxime dehydratase from Bacillus sp. strain OxB-1: purification, characterization, and molecular cloning of the gene. Biochemistry 39:800-9 (2000) doi:10.1021/bi991598u
